Pathway figure: Therapeutic Strategies to Protect the Central Nervous System against Shiga Toxin from Enterohemorrhagic Escherichia coli
Paper: Therapeutic Strategies to Protect the Central Nervous System against Shiga Toxin from Enterohemorrhagic Escherichia coli. Jorge Goldstein, et al. Curr Neuropharmacol. 2021 Jan;19(1):24-44. PMC7903495, F2

Caption: Stx cellular pathway, action and therapeutic strategies to block it. Black arrows show Stx cellular pathway and action: binding of Stx to Gb3, endocytosis process, the retrograde pathway to trans-Golgi network and endoplasmic reticulum. A1 subunit reaches cytosolic ribosomes, inhibits protein synthesis and leads to apoptosis. Red blunt arrows show specific Stx pathway and action blocked by each therapeutic approach. (A higher resolution / colour version of this figure is available in the electronic copy of the article).
